CEA cell adhesion molecule family
Organism: Homo sapiens
Source: HGNC, mainclass

Members (12):
- CEACAM1, CEACAM16, CEACAM18, CEACAM19, CEACAM20, CEACAM21, CEACAM3, CEACAM4, CEACAM5, CEACAM6, CEACAM7, CEACAM8